Pathway figure: A schematic model for the p53/p21 regulatory pathway mediated by MKRN1
Paper: Differential regulation of p53 and p21 by MKRN1 E3 ligase controls cell cycle arrest and apoptosis. Eun-Woo Lee, et al. EMBO J. 2009 Jul 22;28(14):2100-2113. PMC2718286, F8
Automatic matches of the figure's words to Homo sapiens gene names (unchecked): TP53, MDM2, MKRN1
